Pathway figure: Dual roles of Cripto
Paper: Dual Roles of Cripto as a Ligand and Coreceptor in the Nodal Signaling Pathway. Yu-Ting Yan, et al. Mol Cell Biol. 2002 Jul;22(13):4439-4449. PMC133918, F7
Possible Homo sapiens genes, matched automatically to the figure's text: NODAL, ACVR1B, ACVR2B

Caption: Dual roles of Cripto. A schematic model for the interaction of Cripto with Nodal, ActRIB, and ActRIIB is shown. The wavy line indicates GPI linkage, and the boxed F represents O-linked fucose modification of Cripto. (A) Cripto acts as a coreceptor for Nodal. (B) Cripto can act as a coligand together with Nodal. Following cleavage of the GPI linkage of Cripto, Nodal and Cripto can act together as a paracrine signal.
